TAP1 (Homo sapiens): relations recorded in Comparative Toxicogenomics Database
Gene-to-gene relations here were derived automatically, often by joining two papers through a shared chemical. They need not mean that one gene acts on the other.

TAP1 has its expression controlled by HLA-B [PMID 36423715]; NOG [PMID 27188386]; TGFB1 [PMID 30165855]; TP53 [PMID 10618714, 12857899, 17982676].
TAP1 is affected by (-)-demecolcine [PMID 23649840]; 17beta-estradiol [PMID 21185374, 30165855, 35192832]; 2,2,2-trichloroethanol [PMID 36423715]; 2-tert-butylhydroquinone [PMID 35724838]; 5-aza-2'-deoxycytidine [PMID 23300844]; 5-fluorouracil [PMID 17982676, 20737486]; Aflatoxin G1 [PMID 20381597]; Arsenic [PMID 33736254]; Arsenic Trioxide [PMID 19128835]; Bardoxolone methyl [PMID 35724838]; CGP 52608 [PMID 28238834]; N-Nitrosopyrrolidine [PMID 32234424]; S-(1,2-dichlorovinyl)-L-cysteine [PMID 35811015]; Selenium [PMID 19244175]; Silver [PMID 28959546]; Vincristine [PMID 23649840]; Zinc deficiency [PMID 22171008]; acrolein [PMID 32699268]; actinomycin D [PMID 21527772]; aflatoxin B1 [PMID 14600272, 19770486, 20106945, 21632981, 21641981, 21813463 and 3 more]; all-trans-retinoic acid [PMID 15498508, 17218384, 23830798, 33167477]; alpha-pinene [PMID 32699268]; andrographolide [PMID 35724838]; aristolochic acid A [PMID 33212167]; benzo[a]pyrene [PMID 19770486, 20106945, 21632981, 22316170, 23735875, 26238291 and 1 more].
TAP1 is affected by benzo[a]pyrene diol epoxide I [PMID 19150397, 20382639]; bis(2-ethylhexyl) phthalate [PMID 28085963, 31163220]; camptothecin [PMID 17374387]; cisplatin [PMID 19561079, 20737486, 21532991, 23300844, 24280081, 27392435]; cyclophosphamide [PMID 21527772]; cyclosporin A [PMID 20106945, 22147139]; daunorubicin [PMID 17374387]; deoxynivalenol [PMID 15766417]; dieldrin [PMID 31068361]; dimethylarsinous acid [PMID 20886546]; dorsomorphin [PMID 27188386]; entinostat [PMID 27188386]; ethyl methanesulfonate [PMID 23649840]; etoposide [PMID 17374387, 21527772]; formaldehyde [PMID 23649840]; hexadecanoic acid [PMID 33736254]; hydrogen peroxide [PMID 20044591]; ivermectin [PMID 32959892]; lipopolysaccharide [PMID 35811015]; methyl methanesulfonate [PMID 21527772, 23649840]; methylarsonous acid [PMID 24625837]; nickel atom [PMID 25583101]; nickel sulfate [PMID 22714537]; ozone [PMID 32699268]; paclitaxel [PMID 20737486].
TAP1 is affected by paracetamol [PMID 22230336, 33387578]; perfluorohexanesulfonic acid [PMID 25812627]; perfluorononanoic acid [PMID 25812627]; perfluorooctane-1-sulfonic acid [PMID 25812627]; perfluorooctanoic acid [PMID 25812627]; pyrrolidine dithiocarbamate [PMID 36423715]; quercetin [PMID 21632981]; ribonucleotide; silicon dioxide [PMID 25351596]; sulforaphane [PMID 35724838]; tamibarotene [PMID 15498508]; temozolomide [PMID 31758290]; valproic acid [PMID 23179753, 25979313, 27188386]; volatile organic compound [PMID 32699268]; vorinostat [PMID 27188386].
TAP1 is in a complex with RORA.